Organism: Bos taurus
Source: PhosphoSitePlus regulatory sites

Modified sites with a known effect (9):
- Y83 phosphorylation: WELGSITyDTLCAQS | function: enzymatic activity, induced | PMID 16123043; 18096817; 23727078
- S116 phosphorylation: RKLQTRPsPGPPPAE | function: molecular association, regulation; enzymatic activity, inhibited; phosphorylation | protein binding: Src (disrupted); Akt1 (disrupted) | note: eNOS S115A mutation increases phosphorylation of S1178 by about 50%; dephosphorylation of this site facilitates phosphorylation of Y83 | PMID 12050171; 12591925; 23727078
- T497 phosphorylation: AGITRKKtFKEVANA | function: molecular association, regulation; enzymatic activity, inhibited | protein binding: Calmodulin (induced) | PMID 11292821; 12869534; 12952971; 26987903; 34474112
- S617 phosphorylation: SYKIRFNsVSCSDPL | domain Flavodoxin_1 | function: molecular association, regulation; enzymatic activity, induced; phosphorylation | protein binding: HSP90A (disrupted); Akt1 (disrupted) | PMID 12591925; 16257964; 19251696
- S635 phosphorylation: WRRKRKEsSNTDSAG | domain Flavodoxin_1 | function: acetylation; phosphorylation; enzymatic activity, induced | PMID 12171920; 12591925; 16257964; 20479254
- T868 O-GlcNAc: LTFFLDItSPPSPRL | function: enzymatic activity, induced | PMID 33168911
- T1177 phosphorylation: EVTSRIRtQSFSLQE | function: phosphorylation; enzymatic activity, induced | note: stimulates VASP S236 phosphorylation in the presence of angiotensin 2 (AngII) | PMID 16980435
- S1179 phosphorylation: TSRIRTQsFSLQERH | function: activity, induced; acetylation; molecular association, regulation; protein conformation; phosphorylation; enzymatic activity, induced | process: apoptosis, inhibited; cell motility, altered | protein binding: Calmodulin (induced); HSP90A (induced) | PMID 10376602; 10514497; 10692402; 11278407; 11292821; 11988492; 12501214; 12591925; 12952971; 15319357; 16257964; 19251696; 20479254; 26560496; 26987903; 27613870; 33592314; 34474112
- S1181 phosphorylation: RIRTQSFsLQERHLR | function: molecular association, regulation; enzymatic activity, induced | protein binding: HSP90A (induced) | note: enhanced eNOS affinity to all eNOS cofactors, including L-arginine, NADPH, CaM/ Ca2+and BH4. | PMID 28654706

Protein: NOS3 (nitric oxide synthase 3)
Protein type: Amino Acid Metabolism - arginine and proline; EC 1.14.13.39; Oxidoreductase
UniProt: P29473
